# Deuruxolitinib phosphate (USAN)
KEGG drug D11867
Also called: Leqselvi (TN)

[Properties]
  Formula: C17H18N6. H3PO4
  Exact mass: 412.1864
  Mol weight: 404.36

[Efficacy]
  Hair regrowing agent, Janus kinase (JAK) inhibitor

[Diseases]
  alopecia areata

[Targets]
  JAK1
  JAK2
  TYK2

[Pathways of the targets]
  Necroptosis (hsa04217)
  JAK-STAT signaling pathway (hsa04630)
  Th1 and Th2 cell differentiation (hsa04658)
  Th17 cell differentiation (hsa04659)

[Metabolism]
  Enzyme: CYP2C9; CYP3A4, CYP1A2

[Class]
  Anti-inflammatory
  DG01985  Disease modifying anti-rheumatic drug (DMARD)
  DG02020  JAK inhibitor
  Metabolizing enzyme substrate
  DG01892  CYP1A2 substrate
  DG01642  CYP2C9 substrate
  DG01633  CYP3A/CYP3A4 substrate
  DG02913  CYP3A4 substrate

[Classification]
  Anatomical Therapeutic Chemical (ATC) classification > L ANTINEOPLASTIC AND IMMUNOMODULATING AGENTS > L04 IMMUNOSUPPRESSANTS > L04A IMMUNOSUPPRESSANTS > L04AF Janus-associated kinase (JAK) inhibitors > L04AF09 Deuruxolitinib
  USP drug classification > Immunological Agents > Immunological Agents, Other > JAK Inhibitors > Deuruxolitinib
  Drug groups > Anti-inflammatory > DG01985  Disease modifying anti-rheumatic drug (DMARD) > DG02020  JAK inhibitor > DG03114  Deuruxolitinib
  Drug groups > Metabolizing enzyme substrate > DG01892  CYP1A2 substrate > DG03114  Deuruxolitinib
  Drug groups > Metabolizing enzyme substrate > DG01642  CYP2C9 substrate > DG03114  Deuruxolitinib
  Drug groups > Metabolizing enzyme substrate > DG01633  CYP3A/CYP3A4 substrate > DG02913  CYP3A4 substrate > DG03114  Deuruxolitinib
  Target-based classification of drugs > Protein kinases > Non-receptor tyrosine kinases > JAK family > JAK1
  Target-based classification of drugs > Protein kinases > Non-receptor tyrosine kinases > JAK family > JAK2
  Target-based classification of drugs > Protein kinases > Non-receptor tyrosine kinases > JAK family > TYK2
  New drug approvals in the USA [br08319.html] > New molecular entities and new therapeutic biological products
  New drug approvals in the USA, Europe and Japan [br08328.html] > Approval dates by FDA, EMA and PMDA
  Drug metabolizing enzymes and transporters [br08309.html] > Drug metabolizing enzymes
  Pharmacogenomic biomarkers [br08341.html] > Polymorphisms and mutations affecting drug response

[Comment]
  Treatment of alopecia areata
  ATC code: L04AF09
  Chemical structure group: DG03114
  Product (DG03114): D11867<US>

[Cross-references]
  CAS: 2147706-60-1
  PubChem: 433774542
